MNXR110613: R06885

Reaction: 1,2-bis(4-hydroxyphenyl)propan-2-ol (MNXM6572) = 4,4'-Dihydroxy-alpha-methylstilbene (MNXM739467) + H2O (WATER)
Mass and charge balanced.
Compounds:
- 1,2-bis(4-hydroxyphenyl)propan-2-ol (MNXM6572; chebi:31035), C15H16O3, charge 0, SMILES CC(O)(CC1=CC=C(O)C=C1)C1=CC=C(O)C=C1
- 4,4'-Dihydroxy-alpha-methylstilbene (MNXM739467; keggC:C13632), C15H14O2, charge 0, SMILES C/C(=C\C1=CC=C(O)C=C1)C1=CC=C(O)C=C1
- H2O (WATER; mnx:WATER), H2O, charge 0, SMILES [H]O[H]
EC numbers: 4.2.1; 4.2.1.-

The same reaction in each source database:
- KEGG R06885: 1,2-Bis(4-hydroxyphenyl)-2-propanol <=> 4,4'-Dihydroxy-alpha-methylstilbene + H2O
- MetaCyc RXN-17422: 1,2-bis(4-hydroxyphenyl)-2-propanol => 4,4'-(1E)-prop-1-ene-1,2-diyldiphenol + H2O
- ModelSEED rxn04694 (R06885): 1,2-Bis(4-hydroxyphenyl)-2-propanol = H2O + 4,4'-Dihydroxy-alpha-methylstilbene
